Diphenidol
KEGG drug group DG02880

[Members]
D03858  Diphenidol (USAN/INN)
D01318  Diphenidol hydrochloride (USAN); Difenidol hydrochloride (JP19)  <JP>
D03859  Diphenidol pamoate (USAN)
